APP processing and AB accumulation
The role of cerebral amyloid β accumulation in common forms of Alzheimer disease. Sam Gandy. J Clin Invest. 2005 May 2;115(5):1121-1129. PMC1087184, F2

APP processing and Aβ accumulation. Mature APP (center, inside dashed box) is metabolized by 2 competing pathways, the α-secretase pathway that generates sAPPα and C83 (also known as CTFα; left) and the β-secretase pathway that generates sAPPβ and C99 (right). Some β-secretase cleavage is displaced by 10 amino acid residues and generates sAPPβ′ and C89 (see Figure ). All carboxyterminal fragments (C83, C99, and C89) are substrates for γ-secretase, generating the APP intracellular domain (AICD) and, respectively, the secreted peptides p3 (not shown), Aβ (right), and Glu11 Aβ (see Figure ). Aβ aggregates into small multimers (dimers, trimers, etc.) known as oligomers. Oligomers appear to be the most potent neurotoxins, while the end stage senile plaque is relatively inert.
